MNXR160977: Phospholipase A2 (18:2(9Z,12Z)/20:4(5Z,8Z,11Z,14Z)) (phosphatidylethanolamine)

Reaction: 1-18:2(9Z,12Z)-2-lysophosphatidylethanolamine (MNXM1091656) + (5Z,8Z,11Z,14Z)-eicosatetraenoate (MNXM1107770) = Phosphatidylethanolamine(18:2(9Z,12Z)/20:4(5Z,8Z,11Z,14Z)) (MNXM1093895) + H2O (WATER)
Not balanced or not checked.
Compounds:
- 1-18:2(9Z,12Z)-2-lysophosphatidylethanolamine (MNXM1091656; biggM:1agpe182)
- (5Z,8Z,11Z,14Z)-eicosatetraenoate (MNXM1107770; chebi:32395), C20H31O2, charge -1, SMILES CCCCC/C=C\C/C=C\C/C=C\C/C=C\CCCC(=O)[O-]
- Phosphatidylethanolamine(18:2(9Z,12Z)/20:4(5Z,8Z,11Z,14Z)) (MNXM1093895; biggM:pe182n6204n6)
- H2O (WATER; mnx:WATER), H2O, charge 0, SMILES [H]O[H]

The same reaction in each source database:
- BiGG PLA2PE_LNA_ARA_c (Phospholipase A2 (18:2(9Z,12Z)/20:4(5Z,8Z,11Z,14Z)) (phosphatidylethanolamine)): H+ + Arachidonic acid + 1-18:2(9Z,12Z)-2-lysophosphatidylethanolamine = H2O H2O + Phosphatidylethanolamine(18:2(9Z,12Z)/20:4(5Z,8Z,11Z,14Z))
